Organism: Bacillus subtilis 168
Source: SubtiWiki

Genes in order:
1. yfnH (BSU_07270): unknown
2. yfnG (BSU_07280): unknown
3. yfnF (BSU_07290): unknown
4. yfnE (BSU_07300): unknown
5. yfnD (BSU_07310): unknown

Activated by: gerE
Sigma factor: sigE, sigK

Operon: yfnH to yfnD operon
